Organism: Homo sapiens

Receptors in cell-cell communication lists:
1. EGFR (Epidermal growth factor receptor): listed by CellTalkDB, Cellinker (via LIANA), ConnectomeDB2025, LIANA consensus, NicheNet v2; PMID 30083275
2. CCR5 (C-C chemokine receptor type 5): listed by CellTalkDB, ConnectomeDB2025, LIANA consensus, NicheNet v2; PMID 30713770
3. ERBB3 (Receptor tyrosine-protein kinase erbB-3): listed by Cellinker (via LIANA), ConnectomeDB2025, LIANA consensus, NicheNet v2; PMID 30083275
4. ERBB2 (Receptor tyrosine-protein kinase erbB-2): listed by CellTalkDB, LIANA consensus, NicheNet v2; PMID 30083275
5. PGLYRP1 (Peptidoglycan recognition protein 1): listed by CellTalkDB, OmniPath ligrecextra; PMID 30713770, 26654597
6. AGER (Advanced glycation end product-specific receptor): listed by ConnectomeDB2025; PMID 16948116
7. ANXA2 (Annexin A2): listed by ConnectomeDB2025; PMID 15788416, 28669632
8. CXCR3 (C-X-C chemokine receptor type 3): listed by ConnectomeDB2025; PMID 30713770
9. EMB (Embigin): listed by ConnectomeDB2025; PMID 30041429
10. ERBB4 (Receptor tyrosine-protein kinase erbB-4): listed by ConnectomeDB2025; PMID 30083275
11. TLR4 (Toll-like receptor 4): listed by ConnectomeDB2025; PMID 24643522

Ligand: S100A4
Protein name: Protein S100-A4